Thiopurine metabolic pathway
Sinusoidal obstruction syndrome in a paediatric patient with acute lymphoblastic leukaemia after completion of reinduction therapy according to ALL Intercontinental Berlin-Frankfurt-Münster 2009. Dorota Pawlik-Gwozdecka, et al. Contemp Oncol (Pozn). 2018;22(4):266-269. PMC6377418, F1

Possible Homo sapiens genes, matched automatically to the figure's text: TPMT, HPRT1, GMPS
